A compound

## Properties
- Formula: C32H42N7O17P3S
- Exact mass: 921.1571
- Mol weight: 921.70

## Reactions
- Naphthyl-2-oxomethyl-succinyl-CoA + CoA <=> this compound + Succinyl-CoA (R06908, EC 2.3.1.-)
- this compound + H2O <=> 2-Naphthoic acid + CoA (R07881, EC 2.8.3.-)

## Pathways
- Naphthalene degradation (map00626)
- Microbial metabolism in diverse environments (map01120)
- Degradation of aromatic compounds (map01220)

The compound described above: 2-Naphthoyl-CoA
KEGG compound C14120

## Cross-references
- PubChem: 854356
- ChEBI: 34300
- PDB-CCD: J5H[PDBj]
- J-GLOBAL: J2.788.029K
